CHSY3 (Homo sapiens): relations recorded in Recon X
These relations were computed from reaction records, so a cited paper may support only one of the underlying steps.

CHSY3 catalyses a step that follows the step catalysed by CHPF [PMID 11514575, 11788602, 12145278, 12163485, 12446672, 12512856 and 3 more]; CHPF2 [PMID 11514575, 11788602, 12145278, 12163485, 12446672, 12512856 and 3 more]; CHST11 [PMID 1147079, 10722746, 10781601, 11056388, 11514575, 12080076 and 6 more]; CHST12 [PMID 1147079, 10722746, 10781601, 11056388, 11514575, 12080076 and 6 more]; CHST13 [PMID 1147079, 10722746, 10781601, 11056388, 11514575, 12080076 and 6 more]; CHST14 [PMID 1147079, 10722746, 10781601, 11056388, 11514575, 12080076 and 6 more]; CHST3 [PMID 8991509, 9714738, 9883891, 10781596, 10913333, 10956661 and 6 more]; CHST7 [PMID 8991509, 9714738, 9883891, 10781596, 10913333, 10956661 and 6 more]; CHSY1 [PMID 11514575, 11788602, 12145278, 12163485, 12446672, 12512856 and 3 more]; SLC35D2 [PMID 11514575, 11788602, 12163485, 12446672, 12512856, 12716890 and 4 more]; UST [PMID 10187838, 11514575, 12145278, 12512856, 12716890, 12761225 and 1 more].
CHSY3 catalyses a step that precedes the step catalysed by CHPF [PMID 11514575, 11788602, 12145278, 12163485, 12446672, 12512856 and 3 more]; CHST11 [PMID 1147079, 10722746, 10781601, 11056388, 11514575, 11788602 and 8 more]; CHST12 [PMID 1147079, 10722746, 10781601, 11056388, 11514575, 11788602 and 8 more]; CHST13 [PMID 1147079, 10722746, 10781601, 11056388, 11514575, 11788602 and 8 more]; CHST14 [PMID 1147079, 10722746, 10781601, 11056388, 11514575, 11788602 and 8 more]; CHST3 [PMID 8991509, 9714738, 9883891, 10781596, 10913333, 10956661 and 8 more]; CHST7 [PMID 8991509, 9714738, 9883891, 10781596, 10913333, 10956661 and 8 more]; CHSY1 [PMID 11514575, 11788602, 12145278, 12163485, 12446672, 12512856 and 3 more]; CSGALNACT1 [PMID 11514575, 11788602, 12145278, 12163485, 12446672, 12512856 and 3 more]; CSGALNACT2 [PMID 11514575, 11788602, 12145278, 12163485, 12446672, 12512856 and 3 more]; ENTPD4 [PMID 9556635, 10393803, 10858452, 11514575, 11788602, 12145278 and 6 more].
CHSY3 controls consumption of UDP-N-acetyl-alpha-D-glucosamine(2-) [PMID 11514575, 11788602, 12163485, 12446672, 12512856, 12716890 and 2 more]; UDP-alpha-D-glucuronate(3-) [PMID 11514575, 12145278, 12512856, 12716890, 12761225, 12907687 and 3 more]; chondroitin sulfate E (GalNAc4,6diS-GlcA), precursor 3 [PMID 11514575, 11788602, 12163485, 12446672, 12512856, 12716890 and 2 more].
CHSY3 controls production of UDP(3-) [PMID 11514575, 11788602, 12145278, 12163485, 12446672, 12512856 and 6 more]; chondroitin sulfate E (GalNAc4,6diS-GlcA), precursor 3 [PMID 11514575, 12145278, 12512856, 12716890, 12761225, 12907687].